slc26a4 (ZFIN:ZDB-GENE-060503-544)
Organism: Danio rerio
Type: Gene Ontology causal activity model

Annotated activities:
- slc26a4 acts causally upstream of or within chloride transport [mutant phenotype: PMID 19801433]
- slc26a4 acts causally upstream of or within response to salt stress [direct assay: PMID 19641131]
- slc26a4 acts causally upstream of or within monoatomic anion homeostasis [direct assay: PMID 19641131]